Target: FFA2 receptor
Class: G protein-coupled receptor
Family: Free fatty acid receptors
Genes: human FFAR2; mouse Ffar2; rat Ffar2

Ligands:
Endogenous: trans-2-methylcrotonic acid (agonist, full agonist; pEC50 3.8; human; PMID 21220428)
Endogenous: acetic acid (agonist, full agonist; pEC50 3.1-4.6; human; PMID 12496283, 12684041, 12711604, 21220428)
Endogenous: butyric acid (agonist, full agonist; pEC50 2.9-4.6; human; PMID 12496283, 12684041, 12711604, 21220428)
Endogenous: propanoic acid (agonist, full agonist; pEC50 3.0-4.9; human; PMID 12496283, 12684041, 12711604, 21220428)
(S)-4-CMTB (agonist, full agonist, selective; pEC50 6.4; human; PMID 18818303, 23066016)
1-methylcyclopropanecarboxylic acid (agonist; pEC50 2.6; human; PMID 21220428)
CPTB (agonist; pIC50 6.2; human; PMID 20005104)
TUG-1375 (agonist, selective; pEC50 6.1; human; PMID 30247908)
TUG-1375 (agonist; pKi 6.7; human; PMID 30247908)
TUG-1375 (agonist; pEC50 6.4; mouse; PMID 30247908)
TUG-1375 (agonist, selective; pEC50 7.1; human; PMID 30247908)
compound 1 [PMID: 23589301] (agonist, selective; pEC50 7.1; rat; PMID 23589301)
isobutyric acid (agonist, full agonist; pEC50 3.2-3.8; human; PMID 12711604)
pentanoic acid (agonist, full agonist; pEC50 2.8-3.0; human; PMID 12496283)
AMG7703 (allosteric modulator, positive; pEC50 5.9-6.3; human; PMID 18818303, 21498659)
CATPB (antagonist, selective; pIC50 6.5; human; PMID 23066016)
GLPG0974 (antagonist, selective; pIC50 8.1; human; PMID 25380412, 26852904)
TUG-2304 (antagonist; pIC50 8.5; human)
TUG-2304 (antagonist; pIC50 8.4; human)